Reaction: dolichyl phosphate (MNXM1107957) + glycan G00008 (MNXM1364684) = Dolichyl D-glucosyl phosphate (MNXM728547) + G10599 (MNXM9258)
Not balanced or not checked.
Compounds:
- dolichyl phosphate (MNXM1107957; chebi:16214), C25H45O4P, charge 0, SMILES CC(C)=CCC/C(C)=C/CC/C(C)=C/CC/C(C)=C\CCC(C)CCOP(=O)(O)O
- glycan G00008 (MNXM1364684; chebi:53019), C113H192N2O77P2, charge 0, SMILES CC(=O)N[C@H]1[C@H](O[C@H]2[C@H](O)[C@@H](NC(C)=O)[C@@H](OP(=O)(O)OP(=O)(O)OCCC(C)CC/C=C(/C)CC/C=C(\C)CC/C=C(\C)CCC=C(C)C)O[C@@H]2CO)O[C@H](CO)[C@@H](O[C@@H]2O[C@H](CO[C@H]3O[C@H](CO[C@H]4O[C@H](CO)[C@@H](O)[C@H](O)[C@@H]4O[C@H]4O[C@H](CO)[C@@H](O)[C@H](O)[C@@H]4O)[C@@H](O)[C@H](O[C@H]4O[C@H](CO)[C@@H](O)[C@H](O)[C@@H]4O[C@H]4O[C@H](CO)[C@@H](O)[C@H](O)[C@@H]4O)[C@@H]3O)[C@@H](O)[C@H](O[C@H]3O[C@H](CO)[C@@H](O)[C@H](O)[C@@H]3O[C@H]3O[C@H](CO)[C@@H](O)[C@H](O)[C@@H]3O[C@H]3O[C@H](CO)[C@@H](O)[C@H](O[C@H]4O[C@H](CO)[C@@H](O)[C@H](O[C@H]5O[C@H](CO)[C@@H](O)[C@H](O)[C@H]5O[C@H]5O[C@H](CO)[C@@H](O)[C@H](O)[C@H]5O)[C@H]4O)[C@@H]3O)[C@@H]2O)[C@@H]1O
- Dolichyl D-glucosyl phosphate (MNXM728547; keggG:G10618)
- G10599 (MNXM9258; keggG:G10599)

The same reaction in each source database:
- KEGG: Dolichyl D-glucosyl phosphate + G10599 <=> Dolichyl phosphate + G00008

Names: dolichyl beta-D-glucosyl phosphate:D-Glc-alpha-(1->3)-D-Glc-alpha-(1->3)-D-Man-alpha-(1->2)-D-Man-alpha-(1->2)-D-Man-alpha-(1->3)-[D-Man-alpha-(1->2)-D-Man-alpha-(1->3)-[D-Man-alpha-(1->2)-D-Man-alpha-(1->6)]-D-Man-alpha-(1->6)]-D-Man-beta-(1->4)-D-GlcNAc-beta-(1->4)-D-GlcNAc-diphosphodolichol alpha-1,2-glucosyltransferase; dolichyl-P-Glc:Glc2Man9GlcNAc2-PP-dolichol alpha-1,2-glucosyltransferase
EC numbers: 2.4.1.-; 2.4.1.256 (dolichyl-P-Glc:Glc2Man9GlcNAc2-PP-dolichol alpha-1,2-glucosyltransferase)
Source identifiers: KEGG R06264
MetaNetX MNXR110098
